Automatic matches of the figure's words to Homo sapiens gene names (unchecked): GALT, LGR5, MUC2, SMAD2, CCR6, SMAD4, FOXO1, CCL20

Caption: The multi-layered defense, homeostasis maintenance, and immune surveillance mechanisms of the gut immune system. ,Serving as the central mucosal immune barrier, the gut immune system resists pathogenic invasion and maintains symbiotic tolerance through the gut mucosal barrier, which comprises microbial, chemical, physical, and immune barrier components. Compromise of this barrier’s integrity can lead to diseases such as IBD and tumors. A deficiency of TSP50 in the ISCs indirectly activates the TGF-β signaling pathway, thereby inhibiting goblet cell differentiation and resulting in impaired mucosal permeability. Targeted inhibition of the TGF-β signaling pathway can reverse this damage. The GALT, including PP, ILF, and MLN, plays a pivotal role in antigen sampling and immune induction, orchestrating the progression from an initial response to a localized reaction and ultimately systemic integration. Locally distributed immune cells collaborate to maintain mucosal homeostasis. Notably, specific cell types such as ILC2s induce the inactivation of the negative regulatory factor FOXO1 via the DNAM-1-CD112/CD155 pathway, directly triggering both pyroptosis and apoptosis in tumor cells, thereby facilitating immune surveillance. Created in https://BioRender.com
Paper: Decoding the gut microbiota-immune dialogue: from bidirectional axis to therapeutic applications. Yufang Liu, et al. J Nanobiotechnology. 2026;24(NA). PMC13200409, F2
Pathway figure: Multi-layered defense, homeostasis maintenance, and immune surveillance mechanisms of the gut immune system
